Organism: Homo sapiens
Source: DisGeNet, disease

Members (9):
ARVCF, COMT, GP1BB, HIRA, JMJD1C, RREB1, SEC24C, TBX1, UFD1

Category: 22q11 partial monosomy syndrome